SBDS
Type: protein
Organism: Homo sapiens
Identifier: Q9Y3A5
Protein name: Ribosome maturation protein SBDS

Targets:
- SBDS up-regulates EIF6 (indirect). PMID 21536732
- SBDS up-regulates EFL1 by binding. PMID 21536732